Toll-like receptor signalling network (Oda and Kitano) (part 2 of 4)
published molecular map. Organism: Homo sapiens.

- Elk-1 {phosphorylated at S383, phosphorylated at S389, active} => Elk-1 (catalysed by PP2B; Notes by CellDesigner; PMID 10329725)
- Elk-1 {phosphorylated at S383, phosphorylated at S389, active} + SRE gene => Complex (SRE/Elk-1) (SRE gene:Elk-1 {phosphorylated at S383, phosphorylated at S389, active}) (association; Notes by CellDesigner; PMID 3119222, 8386592)
- c-fos gene => c-Fos (several steps; activated by Complex (c-Jun/c-Fos) (c-Jun {phosphorylated at S63, phosphorylated at S73, active}:c-Fos {phosphorylated at S21, phosphorylated at S32, phosphorylated at S42, phosphorylated at S70, phosphorylated at S374, phosphorylated at S113, active}), Complex (CBP/CREB/ CRE site) (CBP {active}:2xCREB {phosphorylated at S133, active}:CRE site gene), Complex (SRE/Elk-1) (SRE gene:Elk-1 {phosphorylated at S383, phosphorylated at S389, active}); Notes by CellDesigner; PMID 12939274, 1722028, 1339307, 15314185)
- c-Fos => c-Fos {phosphorylated at S21, phosphorylated at S32, phosphorylated at S42, phosphorylated at S70, phosphorylated at S374, phosphorylated at S113} (catalysed by 2xERK1 ERK2 {phosphorylated at T183, phosphorylated at Y185, active}, JNK {phosphorylated at T183, phosphorylated at Y185, active}; Notes by CellDesigner; PMID 15136564)
- c-Fos => (degraded)
- c-Fos {phosphorylated at S21, phosphorylated at S32, phosphorylated at S42, phosphorylated at S70, phosphorylated at S374, phosphorylated at S113} => c-Fos (catalysed by PP2A PP2B; Notes by CellDesigner; PMID 15136564)
- c-Jun {phosphorylated at S63, phosphorylated at S73} + c-Fos {phosphorylated at S21, phosphorylated at S32, phosphorylated at S42, phosphorylated at S70, phosphorylated at S374, phosphorylated at S113} => Complex (c-Jun/c-Fos) (c-Jun {phosphorylated at S63, phosphorylated at S73, active}:c-Fos {phosphorylated at S21, phosphorylated at S32, phosphorylated at S42, phosphorylated at S70, phosphorylated at S374, phosphorylated at S113, active}) (association; Notes by CellDesigner; PMID 15136564, 9069263)
- c-jun gene => c-Jun (several steps; activated by 2xc-Jun {phosphorylated at S63, phosphorylated at S73, active}, Complex (c-Jun/c-Fos) (c-Jun {phosphorylated at S63, phosphorylated at S73, active}:c-Fos {phosphorylated at S21, phosphorylated at S32, phosphorylated at S42, phosphorylated at S70, phosphorylated at S374, phosphorylated at S113, active}), Complex (CBP/CREB/ CRE site) (CBP {active}:2xCREB {phosphorylated at S133, active}:CRE site gene); Notes by CellDesigner; PMID 10471787)
- Complex (c-Jun/c-Fos) (c-Jun {phosphorylated at S63, phosphorylated at S73, active}:c-Fos {phosphorylated at S21, phosphorylated at S32, phosphorylated at S42, phosphorylated at S70, phosphorylated at S374, phosphorylated at S113, active}) + AP-1 site gene => Complex (AP-1 site/c-Fos/ c-Jun) (AP-1 site gene:c-Fos {phosphorylated at S21, phosphorylated at S32, phosphorylated at S42, phosphorylated at S70, phosphorylated at S374, phosphorylated at S113, active}:c-Jun {phosphorylated at S63, phosphorylated at S73, active}) (association)
- c-Jun => c-Jun {phosphorylated at S63, phosphorylated at S73} (catalysed by JNK {phosphorylated at T183, phosphorylated at Y185, active}; Notes by CellDesigner; PMID 8137421, 8224842)
- c-Jun => (degraded)
- c-Jun {phosphorylated at S63, phosphorylated at S73} => 2xc-Jun {phosphorylated at S63, phosphorylated at S73, active} (Notes by CellDesigner; PMID 9069263)
- AP-1 site gene + 2xc-Jun {phosphorylated at S63, phosphorylated at S73, active} => Complex (AP-1 site/c-Jun) (AP-1 site gene:2xc-Jun {phosphorylated at S63, phosphorylated at S73, active}) (association)
- Complex (AP-1 site/c-Jun) (AP-1 site gene:2xc-Jun {phosphorylated at S63, phosphorylated at S73, active}) => target genes ex. beta -defensin2 (Notes by CellDesigner; PMID 15494486)
- Complex (AP-1 site/c-Fos/ c-Jun) (AP-1 site gene:c-Fos {phosphorylated at S21, phosphorylated at S32, phosphorylated at S42, phosphorylated at S70, phosphorylated at S374, phosphorylated at S113, active}:c-Jun {phosphorylated at S63, phosphorylated at S73, active}) => target genes ex. beta -defensin2 (Notes by CellDesigner; PMID 15494486)
- ATF2 {phosphorylated, active} => target genes ex. cyclin D1
- MAPKAPK2 {phosphorylated at T334} => MAPKAPK2 {phosphorylated at T334, phosphorylated at T338, active} (catalysed by MAPKAPK2 {phosphorylated at T334}; Notes by CellDesigner; PMID 12171911)
- Complex (CRE site/CREB) (CRE site gene:2xCREB) => Complex (CRE site/CREB) (CRE site gene:2xCREB {phosphorylated at S133}) (catalysed by PKA {active}, MSK1 {phosphorylated at S360, phosphorylated at T581, phosphorylated at S212, phosphorylated at S376, phosphorylated at S381, active}, Complex (CaM*/CaMKII) (CaM:CaMKII {phosphorylated at T286}) {active}; possibly catalysed by MAPKAPK2 {phosphorylated at T334, phosphorylated at T338, active}; Notes by CellDesigner; PMID 2573431, 1646483, 11013247, 8662719, 8887554, 9687510, 15496409)
- MAPKAPK2 {phosphorylated at T334, phosphorylated at T338, active} => MAPKAPK2 {phosphorylated at T334, phosphorylated at T338, active} (transport; possibly catalysed by pellino3; Notes by CellDesigner; PMID 9768359, 15917247)
- Complex (CRE site/CREB) (CRE site gene:2xCREB {phosphorylated at S133}) + CBP => Complex (CBP/CREB/ CRE site) (CBP {active}:2xCREB {phosphorylated at S133, active}:CRE site gene) (association; Notes by CellDesigner; PMID 8413673)
- Complex (CRE site/CREB) (CRE site gene:2xCREB {phosphorylated at S133}) => Complex (CRE site/CREB) (CRE site gene:CREB {phosphorylated at S133, phosphorylated at S142}) (catalysed by Complex (CaM*/CaMKII) (CaM:CaMKII {phosphorylated at T286}) {active}; Notes by CellDesigner; PMID 11013247)
- Complex (CBP/CREB/ CRE site) (CBP {active}:2xCREB {phosphorylated at S133, active}:CRE site gene) => CBP + Complex (CRE site/CREB) (CRE site gene:CREB {phosphorylated at S133, phosphorylated at S142}) (dissociation; catalysed by Complex (CaM*/CaMKII) (CaM:CaMKII {phosphorylated at T286}) {active}; Notes by CellDesigner; PMID 11013247)
- Complex (CBP/CREB/ CRE site) (CBP {active}:2xCREB {phosphorylated at S133, active}:CRE site gene) => 2xCREB {phosphorylated at S133, phosphorylated at S129} + CBP + CRE site gene (dissociation; catalysed by GSK3_beta {active}; Notes by CellDesigner; PMID 11579131, 16007092)
- Complex (CBP/CREB/ CRE site) (CBP {active}:2xCREB {phosphorylated at S133, active}:CRE site gene) => target genes ex. ICER (Notes by CellDesigner; PMID 12939274)
- NUR77 gene => NUR77 (several steps; activated by Complex (CBP/CREB/ CRE site) (CBP {active}:2xCREB {phosphorylated at S133, active}:CRE site gene); Notes by CellDesigner; PMID 12939274)
- Complex (NF-kappa B (p50)/NF-kappa B (p65)) (NF-kappa B (p50):NF-kappa B (p65) {phosphorylated at S276, phosphorylated at S311, phosphorylated at S536, phosphorylated at S529}) {active} => Complex (NF-kappa B (p50)/NF-kappa B (p65)) (NF-kappa B (p50):NF-kappa B (p65) {phosphorylated at S276, phosphorylated at S311, phosphorylated at S536, phosphorylated at S529, acetylated at K218, acetylated at K221, acetylated at K310}) {active} (catalysed by CBP; Notes by CellDesigner; PMID 12456660, 15122352)
- Complex (NF-kappa B (p50)/NF-kappa B (p65)) (NF-kappa B (p50):NF-kappa B (p65) {phosphorylated at S276, phosphorylated at S311, phosphorylated at S536, phosphorylated at S529, acetylated at K218, acetylated at K221, acetylated at K310}) {active} => Complex (NF-kappa B (p50)/NF-kappa B (p65)) (NF-kappa B (p50):NF-kappa B (p65) {phosphorylated at S276, phosphorylated at S311, phosphorylated at S536, phosphorylated at S529, acetylated at K123, acetylated at K218, acetylated at K221, acetylated at K310, acetylated at K122}) (catalysed by CBP; Notes by CellDesigner; PMID 12419806, 15122352)
- Complex (NF-kappa B (p50)/NF-kappa B (p65)) (NF-kappa B (p50):NF-kappa B (p65) {phosphorylated at S276, phosphorylated at S311, phosphorylated at S536, phosphorylated at S529, acetylated at K218, acetylated at K221, acetylated at K310}) {active} + CBP + kappa B site gene => Complex (kappa B site/NF-kappa B (p65)/ NF-kappa B (p50)/CBP) (kappa B site gene:NF-kappa B (p65) {phosphorylated at S276, acetylated at K218, acetylated at K221, acetylated at K310, active}:NF-kappa B (p50) {active}:CBP) (association; Notes by CellDesigner; PMID 9096323, 16007092, 15371334, 12456660, 15122352)
- Complex (NF-kappa B (p50)/NF-kappa B (p65)) (NF-kappa B (p50):NF-kappa B (p65) {phosphorylated at S276, phosphorylated at S311, phosphorylated at S536, phosphorylated at S529, acetylated at K218, acetylated at K221, acetylated at K310}) {active} => Complex (NF-kappa B (p50)/NF-kappa B (p65)) (NF-kappa B (p50):NF-kappa B (p65) {phosphorylated at S276, phosphorylated at S311, phosphorylated at S536, phosphorylated at S529}) {active} (catalysed by HDAC3; Notes by CellDesigner; PMID 11533489)
- Complex (NF-kappa B (p50)/NF-kappa B (p65)) (NF-kappa B (p50):NF-kappa B (p65) {phosphorylated at S276, phosphorylated at S311, phosphorylated at S536, phosphorylated at S529}) {active} + Ikappa B_beta {phosphorylated at S313, phosphorylated at S315} => Complex (NF-kappa B (p50)/NF-kappa B (p65)/ Ikappa B_beta) (NF-kappa B (p50):NF-kappa B (p65) {phosphorylated at S276}:Ikappa B_beta {phosphorylated at S313, phosphorylated at S315}) (association; Notes by CellDesigner; PMID 8887627, 9271416)
- Complex (NF-kappa B (p50)/NF-kappa B (p65)) (NF-kappa B (p50):NF-kappa B (p65) {phosphorylated at S276, phosphorylated at S311, phosphorylated at S536, phosphorylated at S529}) {active} + Ikappa B_alpha => Complex (NF-kappa B (p50)/NF-kappa B (p65)/ Ikappa B_alpha) (NF-kappa B (p50):NF-kappa B (p65) {phosphorylated at S276}:Ikappa B_alpha) (association; inhibited by Ikappa B_beta; Notes by CellDesigner; PMID 9057089, 8816457, 9271416, 8887627)
- Complex (NF-kappa B (p50)/NF-kappa B (p65)/ Ikappa B_alpha) (NF-kappa B (p50):NF-kappa B (p65) {phosphorylated at S276}:Ikappa B_alpha) => Complex (NF-kappa B (p50)/NF-kappa B (p65)/ Ikappa B_alpha) (NF-kappa B (p50):NF-kappa B (p65) {phosphorylated at S276}:Ikappa B_alpha) (transport; Notes by CellDesigner; PMID 9057089, 11983155)
- Complex (NF-kappa B (p50)/NF-kappa B (p65)/ Ikappa B_alpha) (NF-kappa B (p50):NF-kappa B (p65) {phosphorylated at S276}:Ikappa B_alpha) => Complex (NF-kappa B (p50)/NF-kappa B (p65)/ Ikappa B_alpha) (NF-kappa B (p50):NF-kappa B (p65):Ikappa B_alpha) (uncertain step)
- Complex (NF-kappa B (p50)/NF-kappa B (p65)/ Ikappa B_alpha) (NF-kappa B (p50):NF-kappa B (p65):Ikappa B_alpha) => Complex (NF-kappa B (p50)/NF-kappa B (p65)/ Ikappa B_alpha) (NF-kappa B (p50):NF-kappa B (p65):Ikappa B_alpha {phosphorylated at S32, phosphorylated at S36}) (catalysed by Complex (IKK_alpha/IKK_beta/ IKK_gamma) (2xIKK_alpha:2xIKK_beta {phosphorylated at S177, phosphorylated at S181}:4xIKK_gamma) {active}, MEKK1 {active}; possibly catalysed by Complex (IKK_alpha/IKK_beta/ IKK_gamma) (2xIKK_alpha {phosphorylated at T23}:2xIKK_beta:4xIKK_gamma) {active}; possibly inhibited by TRAILR; Notes by CellDesigner; PMID 15371334, 15502405, 15589175, 15858576, 8657102, 9008162, 9689078)
- Complex (NF-kappa B (p50)/NF-kappa B (p65)/ Ikappa B_alpha) (NF-kappa B (p50):NF-kappa B (p65):Ikappa B_alpha {phosphorylated at S32, phosphorylated at S36}) => Complex (NF-kappa B (p50)/NF-kappa B (p65)/ Ikappa B_alpha) (NF-kappa B (p50):NF-kappa B (p65):Ikappa B_alpha {phosphorylated at S32, phosphorylated at S36}) (transport; Notes by CellDesigner; PMID 11983155, 11571291)
- Complex (NF-kappa B (p50)/NF-kappa B (p65)/ Ikappa B_alpha) (NF-kappa B (p50):NF-kappa B (p65):Ikappa B_alpha {phosphorylated at S32, phosphorylated at S36}) => Complex (NF-kappa B (p50)/NF-kappa B (p65)/ Ikappa B_alpha) (NF-kappa B (p50):NF-kappa B (p65):Ikappa B_alpha {phosphorylated at S32, phosphorylated at S36, ubiquitinated at K21, ubiquitinated at K22}) (catalysed by beta TrCP2, UbcH5; Notes by CellDesigner; PMID 9990853, 10066435, 7479976, 10075690, 10321728, 9990852, 10097128, 9859996, 9351830, 15371334, 11571291, 11850407)
- Complex (NF-kappa B (p50)/NF-kappa B (p65)/ Ikappa B_alpha) (NF-kappa B (p50):NF-kappa B (p65):Ikappa B_alpha {phosphorylated at S32, phosphorylated at S36}) => Complex (NF-kappa B (p50)/NF-kappa B (p65)/ Ikappa B_alpha) (NF-kappa B (p50):NF-kappa B (p65):Ikappa B_alpha {phosphorylated at S32, phosphorylated at S36, ubiquitinated at K21, ubiquitinated at K22}) (catalysed by beta -TrCP1, UbcH5; Notes by CellDesigner; PMID 12843402, 9990853, 10066435, 10075690, 10321728, 7479976, 9990852, 10097128, 9859996, 9351830, 11983155, 15371334, 11850407)
- Complex (NF-kappa B (p50)/NF-kappa B (p65)/ Ikappa B_alpha) (NF-kappa B (p50):NF-kappa B (p65):Ikappa B_alpha {phosphorylated at S32, phosphorylated at S36, ubiquitinated at K21, ubiquitinated at K22}) => Complex (NF-kappa B (p50)/NF-kappa B (p65)/ Ikappa B_alpha) (NF-kappa B (p50):NF-kappa B (p65):Ikappa B_alpha {phosphorylated at S32, phosphorylated at S36, ubiquitinated at K21, ubiquitinated at K22}) (transport; Notes by CellDesigner; PMID 11983155, 11571291)
- Complex (NF-kappa B (p50)/NF-kappa B (p65)/ Ikappa B_alpha) (NF-kappa B (p50):NF-kappa B (p65):Ikappa B_alpha {phosphorylated at S32, phosphorylated at S36, ubiquitinated at K21, ubiquitinated at K22}) => Complex (NF-kappa B (p50)/NF-kappa B (p65)) (NF-kappa B (p50):NF-kappa B (p65)) + Ikappa B_alpha {phosphorylated at S32, phosphorylated at S36, ubiquitinated at K21, ubiquitinated at K22} (dissociation; Notes by CellDesigner; PMID 15371334)
- Ikappa B_alpha {phosphorylated at S32, phosphorylated at S36, ubiquitinated at K21, ubiquitinated at K22} => (degraded) (Notes by CellDesigner; PMID 11983155)
- Complex (NF-kappa B (p50)/NF-kappa B (p65)) (NF-kappa B (p50):NF-kappa B (p65)) => Complex (NF-kappa B (p50)/NF-kappa B (p65)) (NF-kappa B (p50):NF-kappa B (p65) {phosphorylated at S276, phosphorylated at S311, phosphorylated at S536, phosphorylated at S529}) {active} (uncertain step; possibly catalysed by Akt {phosphorylated at T308, phosphorylated at S473, active}, CKII, GSK3_beta {active}, TBK1 {active}, PKC_zeta {phosphorylated at T410, active}, MSK1 {phosphorylated at S360, phosphorylated at T581, phosphorylated at S212, phosphorylated at S376, phosphorylated at S381, active}, Complex (IKK_alpha/IKK_beta/ IKK_gamma/c-Src) (IKK_alpha:IKK_beta:2xIKK_gamma:c-Src); catalysed by Complex (IKK_alpha/IKK_beta/ IKK_gamma) (2xIKK_alpha:2xIKK_beta {phosphorylated at S177, phosphorylated at S181}:4xIKK_gamma) {active}; possibly inhibited by TOLLIP; inhibited by Complex (ABIN/A20) (ABIN:A20); Notes by CellDesigner; PMID 8336714, 15210811, 11101877, 15140579, 10224130, 12759443, 12628924, 11684013, 9405476, 10938077, 10894547, 12065308, 10990461, 15371334, 15677444, 15142865, 12586352, 10385526)
- Complex (NF-kappa B (p50)/NF-kappa B (p65)) (NF-kappa B (p50):NF-kappa B (p65) {phosphorylated at S276, phosphorylated at S311, phosphorylated at S536, phosphorylated at S529, acetylated at K123, acetylated at K218, acetylated at K221, acetylated at K310, acetylated at K122}) => Complex (NF-kappa B (p50)/NF-kappa B (p65)) (NF-kappa B (p50):NF-kappa B (p65) {phosphorylated at S276, phosphorylated at S311, phosphorylated at S536, phosphorylated at S529, acetylated at K218, acetylated at K221, acetylated at K310}) {active} (catalysed by HDAC3; Notes by CellDesigner; PMID 12419806)
- Complex (kappa B site/NF-kappa B (p65)/ NF-kappa B (p50)/CBP) (kappa B site gene:NF-kappa B (p65) {phosphorylated at S276, acetylated at K218, acetylated at K221, acetylated at K310, active}:NF-kappa B (p50) {active}:CBP) => target genes ex. IL-1, IL-8, IL-6, TNFalpha , IFNgamma , GM-CSF, M-CSF, iNOS, COX2, MHC class I / II, E-selectin, beta -defensin2 (Notes by CellDesigner; PMID 10453354, 15494486)
- Complex (kappa B site/NF-kappa B (p65)/ NF-kappa B (p50)/CBP) (kappa B site gene:NF-kappa B (p65) {phosphorylated at S276, acetylated at K218, acetylated at K221, acetylated at K310, active}:NF-kappa B (p50) {active}:CBP) => NF-kappa B (p65) {phosphorylated at S276} + kappa B site gene + NF-kappa B (p50) + CBP (uncertain step; possibly catalysed by Complex (IKK_alpha/IKK_beta/ IKK_gamma) (2xIKK_alpha {phosphorylated at T23}:2xIKK_beta:4xIKK_gamma) {active}; Notes by CellDesigner; PMID 15858576)
- Complex (kappa B site/NF-kappa B (p65)/ NF-kappa B (p50)/CBP) (kappa B site gene:NF-kappa B (p65) {phosphorylated at S276, acetylated at K218, acetylated at K221, acetylated at K310, active}:NF-kappa B (p50) {active}:CBP) => Complex (NF-kappa B (p50)/NF-kappa B (p65)) (NF-kappa B (p50):NF-kappa B (p65) {phosphorylated at S276, phosphorylated at S311, phosphorylated at S536, phosphorylated at S529, acetylated at K123, acetylated at K218, acetylated at K221, acetylated at K310, acetylated at K122}) + kappa B site gene + CBP (dissociation; possibly catalysed by Complex (kappa B site/NF-kappa B (p65)/ NF-kappa B (p50)/CBP) (kappa B site gene:NF-kappa B (p65) {phosphorylated at S276, acetylated at K218, acetylated at K221, acetylated at K310, active}:NF-kappa B (p50) {active}:CBP))
- A20 gene => A20 mRNA (activated by Complex (kappa B site/NF-kappa B (p65)/ NF-kappa B (p50)/CBP) (kappa B site gene:NF-kappa B (p65) {phosphorylated at S276, acetylated at K218, acetylated at K221, acetylated at K310, active}:NF-kappa B (p50) {active}:CBP); Notes by CellDesigner; PMID 10453354, 1332946, 8444879)
- NF-kappa B1 gene => NF-kappa B1 mRNA (activated by Complex (kappa B site/NF-kappa B (p65)/ NF-kappa B (p50)/CBP) (kappa B site gene:NF-kappa B (p65) {phosphorylated at S276, acetylated at K218, acetylated at K221, acetylated at K310, active}:NF-kappa B (p50) {active}:CBP); Notes by CellDesigner; PMID 10453354)
- Ikappa B_alpha gene => Ikappa B_alpha mRNA (activated by Complex (kappa B site/NF-kappa B (p65)/ NF-kappa B (p50)/CBP) (kappa B site gene:NF-kappa B (p65) {phosphorylated at S276, acetylated at K218, acetylated at K221, acetylated at K310, active}:NF-kappa B (p50) {active}:CBP); Notes by CellDesigner; PMID 10453354)
- elk-1 gene => Elk-1 (several steps; activated by Complex (kappa B site/NF-kappa B (p65)/ NF-kappa B (p50)/CBP) (kappa B site gene:NF-kappa B (p65) {phosphorylated at S276, acetylated at K218, acetylated at K221, acetylated at K310, active}:NF-kappa B (p50) {active}:CBP); Notes by CellDesigner; PMID 15314185)
- Complex (kappa B site/NF-kappa B (p65)/ NF-kappa B (p50)/CBP) (kappa B site gene:NF-kappa B (p65) {phosphorylated at S276, acetylated at K218, acetylated at K221, acetylated at K310, active}:NF-kappa B (p50) {active}:CBP) => IL-1_alpha gene (Notes by CellDesigner; PMID 9785472)
- Complex (kappa B site/NF-kappa B (p65)/ NF-kappa B (p50)/CBP) (kappa B site gene:NF-kappa B (p65) {phosphorylated at S276, acetylated at K218, acetylated at K221, acetylated at K310, active}:NF-kappa B (p50) {active}:CBP) => IL-1_beta gene (Notes by CellDesigner; PMID 9785472)
- Complex (kappa B site/NF-kappa B (p65)/ NF-kappa B (p50)/CBP) (kappa B site gene:NF-kappa B (p65) {phosphorylated at S276, acetylated at K218, acetylated at K221, acetylated at K310, active}:NF-kappa B (p50) {active}:CBP) => IL-1ra gene (Notes by CellDesigner; PMID 9785472)
- 2xNF-kappa B (p50) {phosphorylated at S337} + kappa B site gene => Complex (kappa B site/NF-kappa B (p50)) (kappa B site gene:2xNF-kappa B (p50) {phosphorylated at S337}) (association; Notes by CellDesigner; PMID 7641872, 10453354, 15642694)
- HDAC-1 => HDAC-1 (transport; catalysed by Complex (kappa B site/NF-kappa B (p50)) (kappa B site gene:2xNF-kappa B (p50) {phosphorylated at S337}); Notes by CellDesigner; PMID 11931769, 15122352)
- Complex (kappa B site/NF-kappa B (p50)) (kappa B site gene:2xNF-kappa B (p50) {phosphorylated at S337}) + Bcl-3 => Complex (NF-kappa B (p50)/Bcl-3) (2xNF-kappa B (p50) {phosphorylated at S337}:Bcl-3) + kappa B site gene (dissociation; Notes by CellDesigner; PMID 10453354)
- HDAC-1 catalyses histone deacetylation
- Complex (NF-kappa B (p50)/Bcl-3) (2xNF-kappa B (p50) {phosphorylated at S337}:Bcl-3) => target gene ex. Bcl-2 (Notes by CellDesigner; PMID 15122352)
- NF-kappa B (p65) {phosphorylated at S276} => NF-kappa B (p65) {phosphorylated at S276, ubiquitinated} (Notes by CellDesigner; PMID 15226358)
- NF-kappa B (p65) {phosphorylated at S276, ubiquitinated} => (degraded) (Notes by CellDesigner; PMID 15226358)
- A20 mRNA => A20 (several steps)
- IRF3 {phosphorylated at S385} => IRF3 {phosphorylated at S386, phosphorylated at S385} (inhibited by A20; catalysed by TBK1 {active}, IKKepsilon {active}; Notes by CellDesigner; PMID 14703513, 15661910, 12692549, 14679297, 10082512)
- ABIN + A20 => Complex (ABIN/A20) (ABIN:A20) (association; Notes by CellDesigner; PMID 12586352, 10385526)
- IRF3 {phosphorylated at S386, phosphorylated at S385} => 2xIRF3 {phosphorylated at S386, phosphorylated at S385, active} (Notes by CellDesigner; PMID 10082512)
- 2xIRF3 {phosphorylated at S386, phosphorylated at S385, active} => 2xIRF3 {phosphorylated at S386, phosphorylated at S385, active} (transport; Notes by CellDesigner; PMID 10082512)
- ISRE + 2xIRF3 {phosphorylated at S386, phosphorylated at S385, active} => Complex (ISRE/IRF3) (ISRE:2xIRF3 {phosphorylated at S386, phosphorylated at S385, active}) (association; possibly catalysed by Akt {phosphorylated at T308, phosphorylated at S473, active}; Notes by CellDesigner; PMID 15502848)
- Complex (ISRE/IRF3) (ISRE:2xIRF3 {phosphorylated at S386, phosphorylated at S385, active}) => target genes ex. IFNalpha /_beta (Notes by CellDesigner; PMID 11244049)
- NF-kappa B1 mRNA => NF-kappa B1 (p105) (several steps; Notes by CellDesigner; PMID 9529257)
- NF-kappa B1 mRNA => NF-kappa B (p50) (Notes by CellDesigner; PMID 9529257, 15371334)
- TPL2 (p58) + TPL2 (p52) + NF-kappa B1 (p105) => Complex (TPL2 (p58)/TPL2 (p52)/ NF-kappa B1 (p105)) (TPL2 (p58):TPL2 (p52):NF-kappa B1 (p105)) (association; Notes by CellDesigner; PMID 15699325)
- NF-kappa B1 (p105) => NF-kappa B1 (p105) {phosphorylated at S923, phosphorylated at S927} (catalysed by Complex (IKK_alpha/IKK_beta/ IKK_gamma) (2xIKK_alpha:2xIKK_beta {phosphorylated at S177, phosphorylated at S181}:4xIKK_gamma) {active}; Notes by CellDesigner; PMID 11158290, 15778223, 10469655, 11297557, 12482991, 15371334, 14673179, 8626394, 8649779, 11350967)
- NF-kappa B1 (p105) => NF-kappa B (p50) + (degraded) (Notes by CellDesigner; PMID 1956402, 8087845, 15371334)
- NF-kappa B1 (p105) + NF-kappa B (p50) => Complex (NF-kappa B (p50)/NF-kappa B1 (p105)) (NF-kappa B (p50):NF-kappa B1 (p105)) (association; Notes by CellDesigner; PMID 9218802, 11158290, 8649779, 11350967, 15371334)
- Complex (TPL2 (p58)/TPL2 (p52)/ NF-kappa B1 (p105)) (TPL2 (p58):TPL2 (p52):NF-kappa B1 (p105)) => Complex (TPL2 (p58)/TPL2 (p52)/ NF-kappa B1 (p105)) (TPL2 (p58) {phosphorylated at T290}:TPL2 (p52):NF-kappa B1 (p105)) (catalysed by Complex (IKK_alpha/IKK_beta/ IKK_gamma) (2xIKK_alpha:2xIKK_beta {phosphorylated at S177, phosphorylated at S181}:4xIKK_gamma) {active}; Notes by CellDesigner; PMID 15699325, 15466476, 15778223, 15199157)
- Complex (TPL2 (p58)/TPL2 (p52)/ NF-kappa B1 (p105)) (TPL2 (p58) {phosphorylated at T290}:TPL2 (p52):NF-kappa B1 (p105)) => TPL2 (p58) {phosphorylated at T290, active} + Complex (TPL2 (p52)/NF-kappa B1 (p105)) (TPL2 (p52):NF-kappa B1 (p105)) (dissociation; Notes by CellDesigner; PMID 15699325)
- Complex (TPL2 (p52)/NF-kappa B1 (p105)) (TPL2 (p52):NF-kappa B1 (p105)) => NF-kappa B1 (p105) {phosphorylated at S923, phosphorylated at S927} + TPL2 (p52) (dissociation; catalysed by Complex (IKK_alpha/IKK_beta/ IKK_gamma) (2xIKK_alpha:2xIKK_beta {phosphorylated at S177, phosphorylated at S181}:4xIKK_gamma) {active}; Notes by CellDesigner; PMID 15778223, 15199157)
- TPL2 (p52) => (degraded)
- NF-kappa B1 (p105) {phosphorylated at S923, phosphorylated at S927} => NF-kappa B1 (p105) {phosphorylated at S923, ubiquitinated, phosphorylated at S927} (catalysed by beta TrCP2; Notes by CellDesigner; PMID 10835356, 11158290, 12482991)
- NF-kappa B1 (p105) {phosphorylated at S923, phosphorylated at S927} => NF-kappa B1 (p105) {phosphorylated at S923, ubiquitinated, phosphorylated at S927} (catalysed by UbcH5a; Notes by CellDesigner; PMID 14673179, 8626394, 15371334)
- NF-kappa B1 (p105) {phosphorylated at S923, ubiquitinated, phosphorylated at S927} => (degraded) (Notes by CellDesigner; PMID 11158290)
- NF-kappa B1 (p105) {phosphorylated at S923, ubiquitinated, phosphorylated at S927} => NF-kappa B (p50) + (degraded) (Notes by CellDesigner; PMID 14673179, 8626394, 15371334)
- NF-kappa B (p50) => 2xNF-kappa B (p50) {phosphorylated at S337} (catalysed by PKAc {active}; Notes by CellDesigner; PMID 15642694, 10469655, 9218802)
- NF-kappa B (p50) + NF-kappa B (p65) + Ikappa B_alpha => Complex (NF-kappa B (p50)/NF-kappa B (p65)/ Ikappa B_alpha) (NF-kappa B (p50):NF-kappa B (p65):Ikappa B_alpha) (association; Notes by CellDesigner; PMID 15371334)
- NF-kappa B (p50) + NF-kappa B (p65) + Ikappa B_beta => Complex (NF-kappa B (p50)/NF-kappa B (p65)/ Ikappa B_beta) (NF-kappa B (p50):NF-kappa B (p65):Ikappa B_beta) (association; Notes by CellDesigner; PMID 1956402, 15371334)
- NF-kappa B (p50) + NF-kappa B (p65) + PKAc {active} + Ikappa B_alpha + Ikappa B_beta => Complex (NF-kappa B (p50)/NF-kappa B (p65)/ PKAc/Ikappa Balpha Ikappa B_beta) (NF-kappa B (p50):NF-kappa B (p65):PKAc:Ikappa Balpha Ikappa B_beta) (association; possibly catalysed by PKAc {active}; Notes by CellDesigner; PMID 9150141, 1956402, 10224130)
- 2xNF-kappa B (p50) {phosphorylated at S337} => 2xNF-kappa B (p50) {phosphorylated at S337} (transport; possibly catalysed by importin alpha 3; Notes by CellDesigner; PMID 15677444)
- Bcl-3 + 2xNF-kappa B (p50) {phosphorylated at S337} => Complex (NF-kappa B (p50)/Bcl-3) (2xNF-kappa B (p50) {phosphorylated at S337}:Bcl-3) (association; Notes by CellDesigner; PMID 10469655, 9218802, 8428580)
- 2xNF-kappa B (p50) {phosphorylated at S337} + Ikappa B_zeta => Complex (NF-kappa B (p50)/Ikappa B_zeta) (2xNF-kappa B (p50) {phosphorylated at S337}:Ikappa B_zeta) {active} (association; Notes by CellDesigner; PMID 15241416)
- IL-6 gene => IL-6 mRNA (several steps; activated by Complex (NF-kappa B (p50)/Ikappa B_zeta) (2xNF-kappa B (p50) {phosphorylated at S337}:Ikappa B_zeta) {active}; Notes by CellDesigner; PMID 15241416)
- Complex (NF-kappa B (p50)/Bcl-3) (2xNF-kappa B (p50) {phosphorylated at S337}:Bcl-3) => Complex (NF-kappa B (p50)/Bcl-3) (2xNF-kappa B (p50) {phosphorylated at S337}:Bcl-3) (transport; Notes by CellDesigner; PMID 10469655, 9218802)
- Complex (NF-kappa B (p50)/NF-kappa B (p65)/ Ikappa B_beta) (NF-kappa B (p50):NF-kappa B (p65):Ikappa B_beta) => Complex (NF-kappa B (p50)/NF-kappa B (p65)/ Ikappa B_beta) (NF-kappa B (p50):NF-kappa B (p65):Ikappa B_beta {phosphorylated at S19, phosphorylated at S23}) (catalysed by Complex (IKK_alpha/IKK_beta/ IKK_gamma) (2xIKK_alpha:2xIKK_beta {phosphorylated at S177, phosphorylated at S181}:4xIKK_gamma) {active}; possibly catalysed by Complex (IKK_alpha/IKK_beta/ IKK_gamma) (2xIKK_alpha {phosphorylated at T23}:2xIKK_beta:4xIKK_gamma) {active}; Notes by CellDesigner; PMID 8657102, 15371334)